CSNK1G1 (Homo sapiens): relations recorded in INOH
Pathway Commons derived these pairs by rule from the database's reactions. Any PMIDs belong to those reactions, and may not test the pair. Where INOH names a whole class, such as kinases, every member is listed, tested or not.

CSNK1G1 changes the state of AKT1 [PMID 13678960, 15996891, 16303314]; AKT2 [PMID 13678960, 15996891, 16303314]; AKT3 [PMID 13678960, 15996891, 16303314].
CSNK1G1 controls phosphorylation of AKT1 [PMID 15996891, 16303314]; AKT2 [PMID 15996891, 16303314]; AKT3 [PMID 15996891, 16303314].